Organism: Homo sapiens

Regulation collected from pathway and interaction resources:
- BMPR1B (Bone morphogenetic protein receptor type-1B) acts on [this gene product] [HPRD, PhosphoPoint; PMID 15761153]
- TGFBR1 (TGF-beta receptor type-1) acts on [this gene product] [HPRD, PhosphoPoint; PMID 15761153]

Intercellular roles and location: intracellular

Target: KLHL1
Identifier: Q9NR64
Protein name: Kelch-like protein 1